Heterocyclic Compounds, 1-Ring
Homo sapiens, Comparative Toxicogenomics Database, MeSH D006573

Heterocyclic Compounds, 1-Ring results in decreased activity of protein:
- PTGS2 (PMID 19059783)
